Organism: Homo sapiens
Location: Cell membrane; Single-pass type I membrane protein
General function: Involved in calcium ion binding
Specific function: Cadherins are calcium dependent cell adhesion proteins. They preferentially interact with themselves in a homophilic manner in connecting cells; cadherins may thus contribute to the sorting of heterogeneous cell types
Domains: Cadherin (PF00028), Cadherin_C (PF01049)

Associated metabolites
Calcium

Gene Ontology
Component: cell part; membrane; plasma membrane
Function: ion binding; cation binding; metal ion binding; binding; calcium ion binding
Process: cellular process; cell adhesion; cell-cell adhesion; homophilic cell adhesion

References
PMID 14702039, PMID 15489334, PMID 17924679, PMID 7982033, PMID 7731968

Protein: Cadherin-12 (gene CDH12, UniProt P55289, HMDBP07506, locus 5p14.3); also called BR-cadherin, Brain cadherin, N-cadherin 2, Neural type cadherin 2